A compound

Properties:
- Formula: C19H26O3
- Exact mass: 302.1882
- Mol weight: 302.41

Reactions:
- Androstenedione + [Reduced NADPH---hemoprotein reductase] + Oxygen <=> this compound + [Oxidized NADPH---hemoprotein reductase] + H2O (R01842, EC 1.14.14.1)
- 7alpha-Hydroxytestosterone + Acceptor <=> this compound + Reduced acceptor (R04760)

Pathways:
- Steroid hormone biosynthesis (map00140)

Classification:
- Lipids > ST  Sterol lipids > ST02 Steroids > ST0202 C19 steroids (androgens) and derivatives

This compound is 7alpha-Hydroxyandrost-4-ene-3,17-dione.
KEGG compound C05296
Also called: 7alpha-Hydroxyandrostenedione

Cross-references:
- PubChem: 7680
- ChEBI: 27768
- LIPIDMAPS: LMST02020071
- J-GLOBAL: J337.164F
